RHEA:47952: Pup amidohydrolase

Enzyme classification: EC 3.5.1.119, Pup amidohydrolase
Equation: [prokaryotic ubiquitin-like protein]-C-terminal-L-glutamine + H2O = [prokaryotic ubiquitin-like protein]-C-terminal-L-glutamate + NH4(+)
Participants:
- [prokaryotic ubiquitin-like protein]-C-terminal-L-glutamine: GENERIC:11960; reactive part C-terminal L-glutaminyl residue (CHEBI:88115)
- H2O [water]: CHEBI:15377; formula H2O, charge 0; SMILES O
- [prokaryotic ubiquitin-like protein]-C-terminal-L-glutamate: GENERIC:11959; reactive part C-terminal-L-glutamyl residue (CHEBI:78525)
- NH4(+) [ammonium]: CHEBI:28938; formula H4N, charge 1; SMILES [NH4+]
Reaction SMILES (left to right): *N[C@@H](CCC(N)=O)C(=O)[O-].[H]O[H]>>*N[C@@H](CCC(=O)[O-])C(=O)[O-].[H][N+]([H])([H])[H]
Status: approved, chemically balanced.
Gene Ontology function: GO:0050170 protein-glutaminase activity
Cross-references: KEGG R11209; MetaCyc RXN-16706
Specific form of: [protein]-C-terminal-L-glutamine + H2O = [protein]-C-terminal-L-glutamate + NH4(+) (RHEA:10032)

Enzymes curated in Swiss-Prot (4 proteins, 4 organisms):
- Mycobacterium tuberculosis (strain ATCC 25618 / H37Rv): dop, Pup deamidase/depupylase (P9WNU9; experimental; PMID:19448618, PMID:20705495)
- Mycolicibacterium smegmatis (strain ATCC 700084 / mc(2)155) (Mycobacterium smegmatis): dop, Pup deamidase/depupylase (A0QZ49; experimental; PMID:20025664)
- Mycobacterium tuberculosis (strain CDC 1551 / Oshkosh): dop, Pup deamidase/depupylase (P9WNU8; by similarity)
- Rhodococcus erythropolis (Arthrobacter picolinophilus): dop, Pup deamidase/depupylase (Q53081; by similarity)

Literature: PMID:19448618, PMID:23557784, PMID:20025664, PMID:20705495
